EC 4.4.1.26: olivetolic acid cyclase (BRENDA)
Reaction: 3,5,7-trioxododecanoyl-CoA = CoA + 2,4-dihydroxy-6-pentylbenzoate
Class: Lyases > Carbon-sulfur lyases > Carbon-sulfur lyases (only sub-subclass identified to date)
Synonyms: OAC
MetaCyc pathways: cannabinoid biosynthesis

Protein:
- OAC (I6WU39); Cannabis sativa [Gagne 2012, Tan 2018, Yang 2015, Yang 2016]

Substrates and products:
- the enzyme has no intrinsic polyketide synthase activity and does not convert hexanoyl triacetic acid lactone to olivetolic acid; Cannabis sativa [Gagne 2012]
- 3,5,7-trioxododecanoyl-CoA -> olivetolic acid + CoA; Cannabis sativa [Gagne 2012]

Localisation:
- cytoplasm; Cannabis sativa [Gagne 2012]

Source tissue:
- glandular trichome; Cannabis sativa [Gagne 2012]

Variants:
- F24L (49% of wild-type activity); Cannabis sativa [Yang 2016]
- H5L (36% of wild-type activity); Cannabis sativa [Yang 2016]
- H5Q (22% of wild-type activity); Cannabis sativa [Yang 2016]
- H5S (47% of wild-type activity); Cannabis sativa [Yang 2016]
- H78N (0% of wild-type activity); Cannabis sativa [Yang 2016]
- H78Q (0% of wild-type activity); Cannabis sativa [Yang 2016]
- H78S (0% of wild-type activity); Cannabis sativa [Yang 2016]
- I7F (64% of wild-type activity); Cannabis sativa [Yang 2016]
- I7L (85% of wild-type activity); Cannabis sativa [Yang 2016]
- V59M (65% of wild-type activity); Cannabis sativa [Yang 2016]
- Y27F (162% of wild-type activity); Cannabis sativa [Yang 2016]
- Y27L (48% of wild-type activity); Cannabis sativa [Yang 2016]
- Y27M (30% of wild-type activity); Cannabis sativa [Yang 2016]
- Y27W (37% of wild-type activity); Cannabis sativa [Yang 2016]
- Y72F (0% of wild-type activity); Cannabis sativa [Yang 2016]

Subunits:
- dimer; Cannabis sativa [Gagne 2012]
- homodimer 2 * 10000, SDS-PAGE, 2 * 12200, calculated from sequence; Cannabis sativa [Yang 2015]

Molecular weight:
- 23000 dynamic light scattering; Cannabis sativa [Yang 2015]
- 25000 gel filtration; Cannabis sativa [Yang 2015]

Crystal structure:
- space group P3121 or P3221, with unit-cell parameters a = b = 47.3, c = 176.0 A; Cannabis sativa [Yang 2015]
- structure of free enzyme and in complex with olivetolic acid, to 1.32 and 1.70 A resolutions. The active-site cavity contains the pentyl-binding hydrophobic pocket and the polyketide binding site. Residues Tyr72 and His78 function as acid/base catalysts at the catalytic center. The enzyme may lack thioesterase and aromatase activities; Cannabis sativa [Yang 2016]

Cloning:
- expressed in Escherichia coli; Cannabis sativa [Gagne 2012]
- expression in Escherichia coli; Cannabis sativa [Tan 2018, Yang 2015, Yang 2016]

Purification:
- recombinant protein; Cannabis sativa [Yang 2015]
- Talon resin column chromatography; Cannabis sativa [Gagne 2012]

Application:
- synthesis (synthesis of olivetolic acid from a single carbon source through combining OLA synthase and OLA cyclase expression with the required modules of a beta-oxidation reversal for hexanoyl-CoA generation. The use of additional auxiliary enzymes to increase hexanoyl-CoA and malonyl-CoA, along with evaluation of varying fermentation conditions, enables the synthesis of 80 mg/L olivetolic acid); Cannabis sativa [Tan 2018]

Names used:
- OAC; Cannabis sativa [Gagne 2012, Tan 2018]

References:
[Gagne 2012] Gagne, S.; Stout, J.; Liu, E.; Boubakir, Z.; Clark, S.; Page, J. Identification of olivetolic acid cyclase from Cannabis sativa reveals a unique catalytic route to plant polyketides (2012), Proc. Natl. Acad. Sci. USA, 109, 12811-12816.
[Tan 2018] Tan, Z.; Clomburg, J.M.; Gonzalez, R. Synthetic pathway for the production of olivetolic acid in Escherichia coli (2018), ACS Synth. Biol., 7, 1886-1896 .
[Yang 2015] Yang, X.; Matsui, T.; Mori, T.; Taura, F.; Noguchi, H.; Abe, I.; Morita, H. Expression, purification and crystallization of a plant polyketide cyclase from Cannabis sativa (2015), Acta Crystallogr. Sect. F, 71, 1470-1474 .
[Yang 2016] Yang, X.; Matsui, T.; Kodama, T.; Mori, T.; Zhou, X.; Taura, F.; Noguchi, H.; Abe, I.; Morita, H. Structural basis for olivetolic acid formation by a polyketide cyclase from Cannabis sativa (2016), FEBS J., 283, 1088-1106 .